Pathway figure: Schematic overview of some of the most significant IPA-identified, canonical host response pathways
Paper: Transcriptome analysis reveals the host response to Schmallenberg virus in bovine cells and antagonistic effects of the NSs protein. Anne-Lie Blomström, et al. BMC Genomics. 2015;16(1):324. PMC4404599, F3
Text mining of the figure suggests these Homo sapiens genes: STAT1, STAT2, TRIM25, IRF7, IRF3, IK, IRF9, IFIT1, IFI35, BST2, CXCR2, CXCR1, CD40, TRAF6, TAP2, TAP1, CALR, VCAM1, ICAM1, CCL2
Text mining of the figure suggests these Mus musculus genes: Ifnab, Stat1, Stat2, Trim25, Irf7, Irf3, Ik, Irf9, Ifit1, Ifi35, Bst2, Cxcr2, Cxcr1, Cd40, Traf6, Tap2, Tap1, Calr, Ccl2

Caption: Schematic overview of some of the most significant IPA-identified, canonical host response pathways. (A) Role of pattern recognition pathways and the interferon signaling pathway. (B) Antigen presentation pathways and pathways involved in leukocyte recruitment and IL-8 signaling. Red boxes are genes upregulated in SBVdelNSs compared to uninfected cells; white boxes are genes not differentially expressed.
